A lipid-related gene of Rattus norvegicus (LIPID MAPS Proteome Database).

Summary: transports vitamin D and vitamin D metabolites [RGD, Feb 2006]
Reactome pathways: Metabolism; Metabolism of lipids and lipoproteins; Metabolism of steroid hormones and vitamin D; Vitamin D (calciferol) metabolism
GO function: calcidiol binding (IEA); vitamin transporter activity (IEA)
GO process: vitamin D metabolic process (IEA)
GO component: blood microparticle (IEA); extracellular vesicular exosome (IEA)
Domains: ALB/AFP/VDB; Serum albumin, N-terminal; Serum albumin, conserved site; Serum albumin-like; Vitamin D binding protein, domain III; Vitamin D-binding protein

The entry described above is Gc, group specific component (Rattus norvegicus).